A drug group

Name of this drug group: Ingenol
KEGG drug group DG02915

[Members]
  D09393  Ingenol mebutate (USAN)
  D11112  Ingenol disoxate (USAN/INN)

[Comment]
  ATC code: D06BX02
